EC 1.7.1.2: nitrate reductase [NAD(P)H]

Reaction catalysed:
- nitrite + NADP(+) + H2O = nitrate + NADPH + H(+)
- nitrite + NAD(+) + H2O = nitrate + NADH + H(+)
Other names: assimilatory NAD(P)H-nitrate reductase; assimilatory nitrate reductase; NAD(P)H bispecific nitrate reductase; NAD(P)H-nitrate reductase; nitrate reductase (reduced nicotinamide adenine dinucleotide (phosphate)); nitrate reductase NAD(P)H
Comments:
- Formerly EC 1.6.6.2 and EC 1.7.99.4.
Class: Oxidoreductases (EC 1.-.-.-) > Acting on other nitrogenous compounds as donors (EC 1.7.-.-) > With NAD(+) or NADP(+) as acceptor (EC 1.7.1.-)
Rhea reactions: nitrite + NAD(+) + H2O = nitrate + NADH + H(+) (RHEA:17913); nitrite + NADP(+) + H2O = nitrate + NADPH + H(+) (RHEA:19061)
Cofactors recorded on its proteins: FAD (3), heme (3), Mo-molybdopterin (3)

Swiss-Prot proteins (3 in 3 organisms):
- Betula pendula (European white birch) (Betula verrucosa): NIA1 (P27783)
- Hordeum vulgare (Barley): NAR-7 (P27968)
- Zea mays (Maize): NAR (P39871)
